Automatic matches of the figure's words to Homo sapiens gene names (unchecked): BUB1B, CDC42, PRKCH, MAPK14, MAPK3, MAPK8, MAPK11, MAPK13, MAPK12, MAPK1, MAPK9, MAPK10, MAPKAP1

Caption: Model for MAPK signaling cross talk in response to antifungal drugs in C. auris. Linear MAP kinase pathways (MAPKKK→MAPKK→MAPK) are represented in rectangles; upstream components are in ovals. Cek1 (green)-, Hog1 (orange)-, and Mkc1 (brown)-containing MAPK pathways are color coded. Open rectangles indicate either absence or reduced phosphorylation. (A) Lack of Ssk1 protein increases p-Cek1 (upward green arrow), reduction or absence of p-Hog1 (downward orange arrow), and partial reduction of p-Mkc1 (downward brown arrow). (B) Absence of HOG1 increases p-Cek1 (upward green arrow) but reduces p-Mkc1 (downward brown arrow). (C) MAPK signaling pathways such as Cek1, Hog1, and Mkc1 are illustrated. Modulation of signaling is indicated with either stimulatory arrows (→) or inhibitory arrows (⊣). Amphotericin B (AMB) and caspofungin (CAS) treatment triggers Mkc1 phosphorylation (blue and pink arrows, respectively). The Ssk1-driven pathway including Hog1 cross talk with Cek1 and Mkc1 is shown in red arrows. Activating or inhibitory roles of Ssk1 may involve direct or indirect interactions with Ste11 or Cek1 (p-Cek1) or with Bck1 (p-Mkc1) (orange dashed arrows with question marks).
Paper: The Two-Component Response Regulator Ssk1 and the Mitogen-Activated Protein Kinase Hog1 Control Antifungal Drug Resistance and Cell Wall Architecture of Candida auris. Raju Shivarathri, et al. mSphere. 2020 Sep-Oct;5(5):e00973-20. PMC7565899, F7
Pathway figure: MAPK signaling cross talk in response to antifungal drugs in C
